Organism: Bos taurus
Type: enzyme
General function: Energy production and conversion
Specific function: Heterodimeric electron transfer flavoprotein that accepts electrons from several mitochondrial dehydrogenases, including acyl-CoA dehydrogenases, glutaryl-CoA and sarcosine dehydrogenase. It transfers the electrons to the main mitochondrial respiratory chain via ETF-ubiquinone oxidoreductase (ETF dehydrogenase). Required for normal mitochondrial fatty acid oxidation and normal amino acid metabolism.

## Associated metabolites
FAD

Protein: Electron transfer flavoprotein subunit alpha, mitochondrial (gene ETFA, UniProt Q2KJE4, BMDBP02116)